# 4-coumaroyl-CoA:shikimate O-(hydroxycinnamoyl)transferase
KEGG reaction R02416

Equation
p-Coumaroyl-CoA + Shikimate <=> CoA + 4-Coumaroylshikimate

Compounds
* CoA (C00010, C21H36N7O16P3S)
* p-Coumaroyl-CoA (C00223, C30H42N7O18P3S)
* Shikimate (C00493, C7H10O5)
* 4-Coumaroylshikimate (C02947, C16H16O7)

Substrate-product pairs
* CoA / p-Coumaroyl-CoA (RC00004)
* Shikimate / 4-Coumaroylshikimate (RC00055)
* p-Coumaroyl-CoA / 4-Coumaroylshikimate (RC02864)

Pathways
* Phenylpropanoid biosynthesis (map00940)
* Flavonoid biosynthesis (map00941)
* Stilbenoid, diarylheptanoid and gingerol biosynthesis (map00945)
* Metabolic pathways (map01100)
* Biosynthesis of secondary metabolites (map01110)

Modules
* Monolignol biosynthesis, phenylalanine/tyrosine => monolignol (M00039)

Enzymes
* shikimate O-hydroxycinnamoyltransferase (EC 2.3.1.133)

Orthologs
* shikimate O-hydroxycinnamoyltransferase (HCT, K13065): Arabidopsis SHT, HCT, AT5G57840

Cross-references
* RHEA: 12127
